MNXR193431: reaction in the MetaNetX namespace

Reaction: 2-[(3Z)-indol-3-ylidene]acetate (MNXM1132482) + H2O (WATER) = (2R)-2-hydroxy-2-(indol-3-yl)acetate (MNXM1364439)
Mass and charge balanced.

The same reaction in each source database:
- MetaCyc RXN-21807: 2-[(3Z)-indol-3-ylidene]acetate + H2O => (2R)-2-hydroxy-2-(indol-3-yl)acetate
